Pathway figure: Potential intracellular role of IgG2B to preservation and conversion of the astrocyte phenotype
Paper: Neural Immunoglobulins Shape Brain Circuits. Michel Salzet, et al. Eur J Neurosci. 2025 Nov 24;62(10). PMC12643577, F2
Automatic matches of the figure's words to Homo sapiens gene names (unchecked): ILKAP, MTOR, SMAD2, GSK3B, CRTC1
Automatic matches of the figure's words to Mus musculus gene names (unchecked): Ilkap, Mtor, Smad2, Gsk3b, Crtc1

Caption: Schematic representation of the potential intracellular role of IgG2B to preservation and conversion of the astrocyte phenotype. IgG2B can interact either with proteins from the endoplasmic reticulum, with LAT1 or integrins at the membrane surface. The blue pathway is found upon CRISPR‐Cas9 invalidation of the IgG2B heavy chain, while the orange pathway was identified upon overexpression. The proteins in red were demonstrated in proximal interaction with IgG2B. The ones in grey are related to proteins involved in ILKAP and CD98hc/LAT1/SLC7A5 signalling pathway
